Causal activity model. Organism: Homo sapiens.

1. hormone activity, enabled by GCG [direct assay: PMID 32193322]
   input: GCGR [PMID 32193322]
   occurs in: extracellular region [PMID 12662162]
   part of: glucose homeostasis [PMID 2885994]
   directly positively regulates (+) step 2 (GCGR glucagon receptor activity) [direct assay: PMID 32193322]

2. glucagon receptor activity, enabled by GCGR [direct assay: PMID 28514451]
   occurs in: plasma membrane [PMID 9287038]
   part of: adenylate cyclase-activating G protein-coupled receptor signaling pathway [PMID 28514451]
   directly positively regulates (+) step 3 (GNAS G protein activity) [direct assay: PMID 28514451]

3. G protein activity, enabled by GNAS [direct assay: PMID 10200251]
   occurs in: cytoplasmic side of plasma membrane [PMID 12135370]
   part of: adenylate cyclase-activating G protein-coupled receptor signaling pathway [PMID 10200251]

Gene products: GCG, GCGR, GNAS

Model: GCGR-mediated signaling via G-alpha-s ("stimulatory", activating adenylate cyclase) following activation by glucagon (Human)